Caption: Monoterpenoid, Diterpenoid and Sesquiterpenoid pathways show the presence of putatively functional OsaTPS genes.
Paper: Genome-wide detection of terpene synthase genes in holy basil (Ocimum sanctum L.). Yogesh Kumar, et al. PLoS One. 2018;13(11):e0207097. PMC6239295, F9
Pathway figure: Genome-wide detection of terpene synthase genes in holy basil (Ocimum sanctum L.)
